A drug

[Properties]
- Formula: C22H26F3N3OS
- Exact mass: 437.1749
- Mol weight: 437.52

[Efficacy]
- Antipsychotic, Neuroleptic, Dopamine D2 receptor antagonist

[Targets]
- DRD2

[Pathways of the targets]
- Neuroactive ligand-receptor interaction (hsa04080)
- Dopaminergic synapse (hsa04728)

[Metabolism]
- Enzyme: CYP2D6

[Class]
- Neuropsychiatric agent
- DG01478  Dopamine antagonist
- DG01474  Dopamine D2-receptor antagonist
- DG03200  Antipsychotic agent
- DG01905  Phenothiazine antipsychotics
- Metabolizing enzyme substrate
- DG01644  CYP2D6 substrate

This drug is Fluphenazine (INN).
KEGG drug D07977
Also called: Moditen (TN)

[Classification]
- Anatomical Therapeutic Chemical (ATC) classification > N NERVOUS SYSTEM > N05 PSYCHOLEPTICS > N05A ANTIPSYCHOTICS > N05AB Phenothiazines with piperazine structure > N05AB02 Fluphenazine
- Drug groups > Neuropsychiatric agent > DG01478  Dopamine antagonist > DG01474  Dopamine D2-receptor antagonist > DG00874  Fluphenazine
- Drug groups > Neuropsychiatric agent > DG03200  Antipsychotic agent > DG01905  Phenothiazine antipsychotics > DG00874  Fluphenazine
- Drug groups > Metabolizing enzyme substrate > DG01644  CYP2D6 substrate > DG00874  Fluphenazine
- Target-based classification of drugs > G Protein-coupled receptors > Rhodopsin family > Dopamine > DRD2
- Drug metabolizing enzymes and transporters [br08309.html] > Drug metabolizing enzymes
- Prodrugs [br08324.html]

[Comment]
- Phenothiazine derivative
- Same as: C07010
- ATC code: N05AB02
- Chemical structure group: DG00874
- Product (DG00874): D00791<US> D00793<JP/US> D02163<JP>

[Cross-references]
- CAS: 69-23-8
- PubChem: 96024672
- ChEBI: 5123
- LigandBox: D07977
- J-GLOBAL: J4.863A
